Curated chemical-gene interactions, Comparative Toxicogenomics Database
Organism: Homo sapiens

The compound results in decreased phosphorylation of protein:
- AKT1, GSK3B (PMID 35350904)

Interactions in context:
- AKT1 protein modified form inhibits the reaction [Metformin promotes the reaction [the compound results in decreased phosphorylation of AKT1 protein]] (PMID 35350904)
- AKT1 protein modified form inhibits the reaction [Metformin promotes the reaction [the compound results in decreased phosphorylation of GSK3B protein]] (PMID 35350904)
- Metformin promotes the reaction [the compound results in decreased phosphorylation of AKT1 protein] (PMID 35350904)
- the compound promotes the reaction [Metformin results in increased expression of BECN1 protein] (PMID 35350904)
- the compound promotes the reaction [Metformin results in increased cleavage of CASP3 protein] (PMID 35350904)
- Metformin promotes the reaction [the compound results in decreased phosphorylation of GSK3B protein] (PMID 35350904)
- the compound promotes the reaction [Metformin results in increased cleavage of PARP1 protein] (PMID 35350904)
- the compound promotes the reaction [Metformin results in decreased expression of SQSTM1 protein] (PMID 35350904)

Effects on cell and tissue processes:
- AKT1 protein modified form inhibits the reaction [[the compound results in increased susceptibility to Metformin] which results in increased apoptotic process], in Hep G2 Cells (PMID 35350904)
- AKT1 protein modified form inhibits the reaction [[the compound results in increased susceptibility to Metformin] which results in increased apoptotic process], in Liver, Cell Line, Tumor (PMID 35350904)
- the compound promotes the reaction [Metformin results in increased apoptotic process], in Hep G2 Cells (PMID 35350904)
- the compound promotes the reaction [Metformin results in increased apoptotic process], in Liver, Cell Line, Tumor (PMID 35350904)
- [the compound results in increased susceptibility to Metformin] which results in increased apoptotic process, in Hep G2 Cells (PMID 35350904)
- [the compound results in increased susceptibility to Metformin] which results in increased apoptotic process, in Liver, Cell Line, Tumor (PMID 35350904)
- the compound inhibits the reaction [Metformin results in increased autophagy], in Hep G2 Cells (PMID 35350904)
- the compound inhibits the reaction [Metformin results in increased autophagy], in Liver, Cell Line, Tumor (PMID 35350904)
- AKT1 protein modified form inhibits the reaction [the compound promotes the reaction [Metformin results in decreased cell chemotaxis]], in Hep G2 Cells (PMID 35350904)
- AKT1 protein modified form inhibits the reaction [the compound promotes the reaction [Metformin results in decreased cell chemotaxis]], in Liver, Cell Line, Tumor (PMID 35350904)
- the compound promotes the reaction [Metformin results in decreased cell chemotaxis], in Hep G2 Cells (PMID 35350904)
- the compound promotes the reaction [Metformin results in decreased cell chemotaxis], in Liver, Cell Line, Tumor (PMID 35350904)
- the compound promotes the reaction [Metformin results in decreased cell population proliferation], in Hep G2 Cells (PMID 35350904)
- the compound promotes the reaction [Metformin results in decreased cell population proliferation], in Liver, Cell Line, Tumor (PMID 35350904)
- [the compound results in increased susceptibility to Metformin] which results in decreased cell population proliferation, in Hep G2 Cells (PMID 35350904)
- [the compound results in increased susceptibility to Metformin] which results in decreased cell population proliferation, in Liver, Cell Line, Tumor (PMID 35350904)
- AKT1 protein modified form inhibits the reaction [[the compound results in increased susceptibility to Metformin] which results in decreased cellular metabolic process], in Hep G2 Cells (PMID 35350904)
- AKT1 protein modified form inhibits the reaction [[the compound results in increased susceptibility to Metformin] which results in decreased cellular metabolic process], in Liver, Cell Line, Tumor (PMID 35350904)
- [the compound results in increased susceptibility to Metformin] which results in decreased cellular metabolic process, in Hep G2 Cells (PMID 35350904)
- [the compound results in increased susceptibility to Metformin] which results in decreased cellular metabolic process, in Liver, Cell Line, Tumor (PMID 35350904)
- the compound promotes the reaction [Metformin results in decreased wound healing, spreading of cells], in Hep G2 Cells (PMID 35350904)
- the compound promotes the reaction [Metformin results in decreased wound healing, spreading of cells], in Liver, Cell Line, Tumor (PMID 35350904)

Compound: plantamajoside (MeSH C421173)
